A biochemical reaction

Equation
Galactosylceramide + N-Acetylneuraminate <=> GM4 + H2O

Compounds
- H2O (C00001, H2O)
- N-Acetylneuraminate (C00270, C11H19NO9)
- Galactosylceramide (C02686, C25H46NO8R)
- GM4 (C06128, C36H63N2O16R)

Substrate-product pairs
- N-Acetylneuraminate / GM4 (RC00028)
- Galactosylceramide / GM4 (RC00077)

Pathways
- Sphingolipid metabolism (map00600)
- Metabolic pathways (map01100)

The reaction described above: acylneuraminyl hydrolase
KEGG reaction R04018

Enzymes
- exo-alpha-sialidase (EC 3.2.1.18)

Orthologs
- sialidase-1 (NEU1, K01186): human NEU1
- sialidase-2/3/4 (NEU2_3_4, K12357): human NEU3, NEU4, NEU2
- sialidase (nanH, K23550)

Comment
- Same as: R06147
